Organism: Homo sapiens

Steps, following the curated links (steps without a link are placed after those that make their inputs):

Reaction 1: NAALADases hydrolyse NAAG
NAAG + H2O -> NAASP + L-Glu
Location: cytosol
Catalysed by: NAALADases [plasma membrane], dipeptidase activity (EC 3.4.13.21, 3.4.13.19, 3.4.13.18)
Excessive glutamate has been implicated in neurodegenerative disorders and stroke. One source of glutamate is the hydrolysis of N-acetylaspartylglutamate (NAAG), a neurotransmitter found in the brain. NAAG can be hydrolysed by glutamate carboxypeptidase 2 (FOLH1), a membrane-bound, homodimeric enzyme which possesses both folate hydrolase and N-acetylated-alpha-linked-acidic dipeptidase (NAALADase) activity (Mesters et al. 2006). Inhibition of FOLH1 could have neuroprotective effects (Wozniak et al. 2012). Other dipeptidases able to hydrolyse NAAG are N-acetylated-alpha-linked acidic dipeptidase 2 (NAALAD2) (Pangalos et al. 1999, Hlouchova et al. 2009) and putative N-acetylated-alpha-linked acidic dipeptidase (FOLH1B) (O'Keefe et al. 2004).
Where:
  NAAG = Ac-Asp-Glu(3-)
  NAASP = N-acetyl-L-aspartate(2-)
  L-Glu = L-glutamate(1-)
  NAALADases = any of FOLH1 dimer, FOLH1B, NAALAD2 dimer
  FOLH1 dimer = complex of 2 FOLH1
  NAALAD2 dimer = complex of 2 NAALAD2
PMID: 14716746, 10085079, 22304711, 16467855, 19678840
Leads to: step 8, step 2, step 6

Reaction 2: L-glutamate + oxaloacetate => 2-oxoglutarate + L-aspartate
L-Glu + OA -> L-Asp + 2OG
Location: cytosol
Catalysed by: PXLP-K259-GOT1 dimer, L-aspartate:2-oxoglutarate transaminase activity (EC 2.6.1.1)
Cytosolic aspartate aminotransferase (glutamate oxaloacetate transaminase 1 - GOT1) catalyzes the reversible reaction of oxaloacetate (OA) and glutamate (L-Glu) to form aspartate (L-Asp) and 2-oxoglutarate (2OG, alpha-ketoglutarate) (Doyle et al. 1990). Unpublished crystallographic data (PBD 3IIO) suggest the enzyme is a homodimer.
Where:
  OA = oxaloacetate(2-)
  L-Asp = L-aspartate(1-)
  2OG = 2-oxoglutarate(2-)
  PXLP-K259-GOT1 dimer = complex of 2 PXLP-K259-GOT1
  PXLP-K259-GOT1: with N6-pyridoxal phosphate-L-lysine at 259
PMID: 2241899
Leads to: step 9
Leads on, in another pathway, to: ASS1 tetramer:NMRAL1 dimer:NADPH transforms L-Asp and L-Cit to ARSUA

Reaction 3: ASPG hydrolyses L-Asn to L-Asp
L-Asn + H2O -> NH4+ + L-Asp
Location: cytosol
Catalysed by: ASPG, asparaginase activity (EC 3.5.1.1)
L-Asparaginases can catalyse the hydrolysis of L-asparagine (L-Asn) to L-aspartic acid (L-Asp) and ammonia (NH3) in organisms ranging from bacteria to humans. Bacterial type II versions of the enzyme serve as therapeutics for the treatment of acute lymphoblastic leukemia despite adverse side effects. The human equivalent (60 kDa lysophospholipase, ASPG) has shown to possess L-Asparaginase activity and may be a potential alternative replacement for bacterial enzymes as a leukemia therapeutic in the future (Karamitros & Konrad 2014).
Where:
  L-Asn = L-asparagine zwitterion
PMID: 24657844
Leads to: step 7, step 9

Reaction 4: acetyl-CoA + L-aspartate => CoA + H(+) + N-acetyl-L-aspartate
Ac-CoA + L-Asp -> NAASP + CoA + H+
Location: mitochondrial matrix
Catalysed by: NAT8L (ASPNAT), L-aspartate N-acetyltransferase activity (EC 2.3.1.17)
N-acetylaspartate (NAA) is a highly abundant brain metabolite which delivers the acetate moiety for synthesis of acetyl-CoA, further utilised for fatty acid generation. In the mitochondrial matrix of neuronal cells, N-acetylaspartate synthetase (NAT8L) catalyses the formation of NAA from acetyl-CoA (Ac-CoA) and L-aspartatic acid (L-Asp) (Wiame et al. 2009, Pessentheiner et al. 2013, Prokesch et al. 2016).
Where:
  Ac-CoA = acetyl-CoA(4-)
  CoA = coenzyme A(4-)
PMID: 24155240, 27045997, 19807691
Leads to: step 5

Reaction 5: NAASP translocates from mitochondrial matrix to cytosol
NAASP [mitochondrial matrix] -> NAASP [cytosol]
Catalysed by: unknown transporter [mitochondrial inner membrane], transmembrane transporter activity
Cytosolic acetyl-CoA (Ac-CoA) is used for lipid synthesis in adipocytes. N-acetylaspartate (NAA) is a source of Ac-CoA when catabolised in the cytosol. No known specific NAA transporters have yet been identified, so NAA translocation from the mitochondrial matrix to the cytosol is annotated here as due to the activity of an unknown transporter (Prokesch et al. 2016).
PMID: 27045997
Leads to: step 6

Reaction 6: ASPA deacetylates NAASP to acetate and L-aspartate
NAASP + H2O -> L-Asp + CH3COO-
Location: cytosol
Catalysed by: ASPA:Zn2+ dimer, aspartoacylase activity (EC 3.5.1.15)
Aspartoacylase (ASPA) is a cytosolic zinc metalloenzyme highly expressed in brain white matter, skeletal muscle, kidney, adrenal glands, lung and liver. ASPA catalyses the hydrolysis of N-acetylaspartic acid (NAA) to produce acetate (CH3COO-) and L-aspartate (L-Asp). NAA occurs in high concentration in brain and is thought to play a significant part in the maintenance of intact white matter. In other tissues it acts as a scavenger of NAA from body fluids. Defects in ASPA lead to Canavan disease (CAND; MIM:271900), a fatal neurological disorder of infants characterised by white matter vacuolisation and demyelination (Herga et al. 2006, Le Coq et al. 2006, Bitto et al. 2007).
Where:
  CH3COO- = acetic acid
  ASPA:Zn2+ dimer = complex of 2 ASPA:Zn2+
  ASPA:Zn2+ = complex of ASPA, Zn2+
PMID: 17194761, 16669630, 17027983
Leads to: step 7, step 9, step 11

Reaction 7: PXLP-K259-GOT1 transaminates 2-OG and L-Asp
L-Asp + 2OG -> L-Glu + OA
Location: cytosol
Catalysed by: PXLP-K259-GOT1 dimer, L-aspartate:2-oxoglutarate transaminase activity (EC 2.6.1.1)
Cytosolic GOT1 (glutamate oxaloacetate transaminase 1, also known as aspartate aminotransferase 1) catalyzes the reversible reaction of aspartate (L-Asp) and 2-oxoglutarate (2OG, alpha-ketoglutarate) to form oxaloacetate (OA) and glutamate (L-Glu) (Doyle et al. 1990). Crystallographic data show the enzyme is a homodimer (Holt et al., 2018).
PMID: 2241899, 30365304
Follows, from another pathway: SLC25A11 exchanges 2-OG and MAL; Exchange of cytosolic 2-oxoadipate for mitochondrial 2-oxoglutarate
Leads to: step 8
Leads on, in another pathway, to: SLC25A18,22 import L-Glu, H+; ME1 tetramer decarboxylates OA to PYR; PCK1 phosphorylates OA to yield PEP; MDH1 reduces OA

Reaction 8: SLC25A12,13 exchange L-Glu and L-Asp
L-Glu [cytosol] + L-Asp [mitochondrial matrix] + H+ [cytosol] -> L-Asp [cytosol] + L-Glu [mitochondrial matrix] + H+ [mitochondrial matrix]
Catalysed by: SLC25A12,13 [mitochondrial inner membrane], acidic amino acid transmembrane transporter activity
Calcium-binding mitochondrial carrier proteins SLC25A12 (Aralar, AGC1) and SLC25A13 (Citrin, Aralar2, AGC2), located in the inner mitochondrial membrane, mediate the exchange of cytosolic aspartate and mitochondrial glutamate (Palmieri et al., 2001; González-Moreno et al., 2023). The exchange is physiologically irreversible because of the potential across the inner mitochondrial membrane (positive outside, negative inside). In the body, SLC25A12 is found mainly in the heart, skeletal muscle, and brain, while SCL25A13 is widely expressed but most abundant in the liver (del Arco et al., 2000; Palmieri et al., 2001). Mutations in SLC25A12 can cause a form of early-onset epileptic encephalopathy (DEE39, MIM:612949; Wibom et al., 2009; reviewed in Pardo et al., 2022). Defects in SLC25A13 are associated with type II citrullinemia, characterized by a liver-specific deficiency of the urea cycle enzyme argininosuccinate synthase (Kobayashi et al., 1999, Saheki et al., 2002; González-Moreno et al., 2023; reviewed in Hayasaka, 2021)
Where:
  SLC25A12,13 = any of SLC25A12:Ca2+, SLC25A13:Ca2+
  SLC25A12:Ca2+ = complex of SLC25A12, Ca2+
  SLC25A13:Ca2+ = complex of SLC25A13, Ca2+
PMID: 32740958, 11566871, 10642534, 36967723, 12602510, 10369257, 35008954, 19641205
Follows, from another pathway: GOT2 transaminates OA and L-Glu
Leads to: step 7, step 9
Leads on, in another pathway, to: GOT2 transaminates OA and L-Glu

Reaction 9: H(+) + L-cysteate => CO2 + taurine
GADL1 substrates + H+ -> GADL1 products + CO2
Location: cytosol
Catalysed by: PXLP-K333-GADL1 dimer, carboxy-lyase activity (EC 4.1.1)
Acidic amino acid decarboxylase GADL1 (GADL1) can decarboxylate aspartate, cysteine sulfinic acid, and cysteic acid to beta-alanine, hypotaurine and taurine, respectively but does not exhibit any decarboxylation activity toward glutamate (Liu et al. 2012, 2013). The dimeric structure of the enzyme is inferred from studies of its mouse homolog (Raasakka et al. 2018).
Where:
  GADL1 substrates = any of L-Asp, CSA, CYSA
  CSA = 3-sulfino-L-alanine(1-)
  CYSA = L-cysteate(1-)
  GADL1 products = any of b-Ala, HTAU, TAU
  b-Ala = beta-alanine zwitterion
  HTAU = hypotaurine zwitterion
  TAU = taurine zwitterion
  PXLP-K333-GADL1 dimer = complex of 2 PXLP-K333-GADL1
  PXLP-K333-GADL1: with N6-pyridoxal phosphate-L-lysine at 333
PMID: 23038267, 22718265, 29372909

Reaction 10: GOT2 dimer transaminates L-Asp
L-Asp + 2OG -> OA + L-Glu
Location: mitochondrial matrix
Catalysed by: GOT2 dimer, L-aspartate:2-oxoglutarate transaminase activity (EC 2.6.1.1)
Mitochondrial glutamate oxaloacetate transaminase 2 (aspartate aminotransferase 2 - GOT2) catalyzes the reversible reaction of aspartate (L-Asp) and 2-oxoglutarate (2OG, alpha-ketoglutarate) to form oxaloacetate (OA) and glutamate (L-Glu) (Martini et al. 1985). The active form of the enzyme is inferred to be a dimer with one molecule of pyridoxal phosphate associated with each monomer.
Where:
  GOT2 dimer = complex of 2 PXLP-K279-GOT2
  PXLP-K279-GOT2: with N6-pyridoxal phosphate-L-lysine at 279
PMID: 4052435

Reaction 11: aspartate + glutamine + ATP <=> asparagine + glutamate + AMP + pyrophosphate [ASNS]
L-Gln + L-Asp + H2O + ATP -> AMP + L-Glu + L-Asn + PPi + H+
Location: cytosol
Catalysed by: ASNS dimer, asparagine synthase (glutamine-hydrolyzing) activity (EC 6.3.5.4)
Cytosolic asparagine synthase (ASNS) catalyzes the reaction of aspartate, glutamine, and ATP to form asparagine, glutamate, AMP, and pyrophosphate. Studies of the recombinant protein expressed in E. coli suggest that the active form of the enzyme is a dimer (Van Heeke and Schuster 1989).
Where:
  L-Gln = L-glutamine zwitterion
  ASNS dimer = complex of 2 ASNS
PMID: 2564390
Leads on, in another pathway, to: PPA1 hydrolyzes pyrophosphate to orthophosphate

Members (12): ASNS, ASPA, ASPG, ASPNAT, FOLH1, FOLH1B, GADL1, GOT1, GOT2, NAALAD2, SLC25A12, SLC25A13

Pathway: Aspartate and asparagine metabolism
Reactome R-HSA-8963693; GO: obsolete L-amino acid metabolic process (GO:0170033)

Part of: Amino acid and derivative metabolism

These reactions mediate the synthesis of aspartate and asparagine from glutamate, TCA cycle intermediates, and ammonia and and allow the utilization of carbon atoms from these amino acids for glucose synthesis under fasting conditions (Felig 1975; Owen et al. 1979).
PMID: 1094924, 371355